CTI6 (SGD:S000006102)
GO-CAM causal activity model. Organism: Saccharomyces cerevisiae S288C.

Annotated activities:
- CTI6 has histone H3K4me3 reader activity [direct assay: PMID 17142463]
- CTI6 acts in regulation of DNA-templated DNA replication initiation [mutant phenotype: PMID 19417103]
- CTI6 acts in negative regulation of rDNA heterochromatin formation [mutant phenotype: PMID 16286008]
- CTI6 acts in positive regulation of DNA-templated transcription [mutant phenotype: PMID 12086626]
- CTI6 acts in negative regulation of silent mating-type cassette heterochromatin formation [mutant phenotype: PMID 16286008]
- CTI6 has zinc ion binding [automatically integrated combinatorial: PMID 30358795]
Other statements:
- CTI6 (part of Rpd3L complex) [direct assay: PMID 16286008]
- CTI6 (part of Rpd3L-Expanded complex) [high throughput direct assay: PMID 19040720]